Organism: Desulfovibrio salexigens DSM 2638
Source: RegPrecise 3
Regulator type: Transcription factor
Size: 5 genes in 2 operons
Method: comparative genomics reconstruction; positions are relative to the first gene's start codon

Regulated operons:
- Desal_0350-Desal_0349-Desal_0348-Desal_0347. Sites: ATTCAGATTAATTTAATCCGAAT at -585 (score 5.6); ATCCGAATTAAAACAATCTGAAT at -570 (score 4.8); TTCTAGACTTATTTAATCTAGAT at -491 (score 5.2); ATCTAGATTAAAACAATCAGAAA at -476 (score 5.1). Genes: Desal_0350: FAD-dependent pyridine nucleotide-disulphide oxidoreductase; Desal_0349: FAD-dependent pyridine nucleotide-disulphide oxidoreductase; Desal_0348: hypothetical protein; Desal_0347: response regulator receiver protein.
- Dbac_3187. Site: TTAAATATCAACGCAATATGTAG at -269 (score 4.1). Genes: Dbac_3187 (Desal_0351): Transcriptional regulator, Rrf2 family.

Regulon: DVU1964/DVU1967 regulon
Regulator family: Rrf2
Regulator locus tag: Desal_0351
Regulog: DVU1964/DVU1967 - Desulfovibrionales
